RN7SKP80 (Homo sapiens): relations recorded in Comparative Toxicogenomics Database

RN7SKP80 is affected by aristolochic acid A [PMID 33212167].